3-(2,4-dioxopentyl)-3,6,8,9-tetrahydroxy-1-oxo-1,2,3,4-tetrahydroanthracene-2-carboxyl-[ACP] + NADPH + O2 + H(+) = 3-(2,4-dioxopentyl)-2,3,6,8,9-pentahydroxy-1-oxo-1,2,3,4-tetrahydroanthracene-2-carboxyl-[ACP] + NADP(+) + H2O
Rhea reaction RHEA:64092

Left side:
- 3-(2,4-dioxopentyl)-3,6,8,9-tetrahydroxy-1-oxo-1,2,3,4-tetrahydroanthracene-2-carboxyl-[ACP]: GENERIC:16518; reactive part O-(S-3-(2,4-dioxopentyl)-3,6,8,9-tetrahydroxy-1-oxo-1,2,3,4-tetrahydroanthracene-2-carboxylpantetheine-4'-phosphoryl)-L-serine residue (CHEBI:149687)
- NADPH [NADPH(4−)]: CHEBI:57783; formula C21H26N7O17P3, charge -4; SMILES NC(=O)C1=CN([C@@H]2O[C@H](COP(=O)([O-])OP(=O)([O-])OC[C@H]3O[C@@H](n4cnc5c(N)ncnc54)[C@H](OP(=O)([O-])[O-])[C@@H]3O)[C@@H](O)[C@H]2O)C=CC1
- O2 [dioxygen]: CHEBI:15379; formula O2, charge 0; SMILES O=O
- H(+) [hydron]: CHEBI:15378; formula H, charge 1; SMILES [H+]
Right side:
- 3-(2,4-dioxopentyl)-2,3,6,8,9-pentahydroxy-1-oxo-1,2,3,4-tetrahydroanthracene-2-carboxyl-[ACP]: GENERIC:16520; reactive part O-(S-3-(2,4-dioxopentyl)-2,3,6,8,9-pentahydroxy-1-oxo-1,2,3,4-tetrahydroanthracene-2-carboxylpantetheine-4'-phosphoryl)-L-serine residue (CHEBI:149688)
- NADP(+) [NADP(3−)]: CHEBI:58349; formula C21H25N7O17P3, charge -3; SMILES NC(=O)c1ccc[n+]([C@@H]2O[C@H](COP(=O)([O-])OP(=O)([O-])OC[C@H]3O[C@@H](n4cnc5c(N)ncnc54)[C@H](OP(=O)([O-])[O-])[C@@H]3O)[C@@H](O)[C@H]2O)c1
- H2O [water]: CHEBI:15377; formula H2O, charge 0; SMILES O
Reaction SMILES (left to right): *N[C@@H](COP(=O)([O-])OCC(C)(C)[C@@H](O)C(=O)NCCC(=O)NCCSC(=O)C1C(=O)C2=C(O)C3=C(C=C(O)C=C3O)C=C2CC1(O)CC(=O)CC(C)=O)C(*)=O.NC(=O)C1=CN([C@@H]2O[C@H](COP(=O)([O-])OP(=O)([O-])OC[C@H]3O[C@@H](N4C=NC5=C4N=CN=C5N)[C@H](OP(=O)([O-])[O-])[C@@H]3O)[C@@H](O)[C@H]2O)C=CC1.O=O.[H+]>>*N[C@@H](COP(=O)([O-])OCC(C)(C)[C@@H](O)C(=O)NCCC(=O)NCCSC(=O)C1(O)C(=O)C2=C(O)C3=C(C=C(O)C=C3O)C=C2CC1(O)CC(=O)CC(C)=O)C(*)=O.NC(=O)C1=CC=C[N+]([C@@H]2O[C@H](COP(=O)([O-])OP(=O)([O-])OC[C@H]3O[C@@H](N4C=NC5=C4N=CN=C5N)[C@H](OP(=O)([O-])[O-])[C@@H]3O)[C@@H](O)[C@H]2O)=C1.[H]O[H]
Status: approved, chemically balanced.

Enzymes curated in Swiss-Prot (2 proteins, 2 organisms):
- Aspergillus niger: adaC, FAD-dependent monooxygenase adaC (G3KLH4; physiological direction left-to-right; experimental; PMID:21866960)
- Aspergillus niger (strain ATCC MYA-4892 / CBS 513.88 / FGSC A1513): adaC, FAD-dependent monooxygenase adaC (A2QX24; physiological direction left-to-right; experimental; PMID:21866960)

Literature: PMID:21866960
